Relations of Homo sapiens 4a,5-dihydroriboflavin in HumanCyc, through Pathway Commons
Pathway Commons derived these pairs by rule from the database's reactions. Any PMIDs belong to those reactions, and may not test the pair.

4a,5-dihydroriboflavin is produced from riboflavin(1-).